An enzyme class
Reactions measured:
- Phosphatidylcholine + Sterol <-> Steryl ester + 1-Acyl-sn-glycero-3-phosphocholine
- Cholesterol + Phosphatidylcholine <-> Cholesterol ester + 1-Acyl-sn-glycero-3-phosphocholine
- Cholesterol + 1,2-bis-(1-Pyrenebutanoyl)-sn-glycero-3-phosphocholine <-> 2-Acyl-sn-glycero-3-phosphocholine + Cholesteryl-1-pyrenebutyrate

EC 2.3.1.43, phosphatidylcholine---sterol O-acyltransferase (SABIO-RK enzyme)
Other names: phosphatidylcholine:sterol O-acyltransferase; lecithin---cholesterol acyltransferase; phospholipid---cholesterol acyltransferase; LCAT (lecithin-cholesterol acyltransferase); lecithin:cholesterol acyltransferase; lysolecithin acyltransferase
Class: Transferases > Acyltransferases > Acyltransferases